L-quinate:NADP+ 3-oxidoreductase
KEGG reaction R06846

[Equation]
Quinate + NADP+ <=> 3-Dehydroquinate + NADPH + H+

[Compounds]
- NADPH (C00005, C21H30N7O17P3)
- NADP+ (C00006, C21H29N7O17P3)
- H+ (C00080, H)
- Quinate (C00296, C7H12O6)
- 3-Dehydroquinate (C00944, C7H10O6)

[Substrate-product pairs]
- NADPH / NADP+ (RC00001)
- Quinate / 3-Dehydroquinate (RC00154)

[Pathways]
- Phenylalanine, tyrosine and tryptophan biosynthesis (map00400)
- Metabolic pathways (map01100)

[Enzymes]
- quinate/shikimate dehydrogenase [NAD(P)+] (EC 1.1.1.282)

[Orthologs]
- quinate/shikimate dehydrogenase (ydiB, K05887): E. coli ydiB

[Cross-references]
- RHEA: 18428
